Receptor: FZD4
Organism: Homo sapiens
Protein name: Frizzled-4

Ligands in cell-cell communication lists:
- WNT5A (Protein Wnt-5a): listed by Baccin 2019 (via LIANA), CellCall (via LIANA), CellChatDB (via LIANA), CellChatDB v2, CellTalkDB, Cellinker (via LIANA), ConnectomeDB2025, EMBRACE (via LIANA), HPMR (via LIANA), LIANA consensus, LRdb, NicheNet v1, NicheNet v2, OmniPath ligrecextra, Ramilowski 2015, connectomeDB2020, iTALK; ncWNT signalling; secreted signaling; KEGG: hsa04310; secreted ligand; literature supported; stimulation; PMID 26198319, 32196115, 10990458, 25605717, 27458145, 28546512, 23331499, 16602827
- NDP (Norrin): listed by Baccin 2019 (via LIANA), CellTalkDB, Cellinker (via LIANA), ConnectomeDB2025, EMBRACE (via LIANA), LIANA consensus, LRdb, NicheNet v1, NicheNet v2, OmniPath ligrecextra, Pavlicev 2017, Qiao 2014, Ramilowski 2015, connectomeDB2020, iTALK; secreted ligand; literature supported; stimulation; PMID 15035989, 24186977, 21856951, 17955262, 23180781, 20427659, 26158506, 19837033
- MYOC (Myocilin): listed by Baccin 2019 (via LIANA), Cellinker (via LIANA), ConnectomeDB2025, EMBRACE (via LIANA), LIANA consensus, LRdb, NicheNet v2, OmniPath ligrecextra, Ramilowski 2015, connectomeDB2020, iTALK; secreted ligand; literature supported; PMID 19188438
- WNT2 (Protein Wnt-2): listed by CellCall (via LIANA), CellPhoneDB (via LIANA), CellTalkDB, ConnectomeDB2025, LRdb, NicheNet v1, NicheNet v2, connectomeDB2020; secreted ligand; inferred from the human pair; predicted; PMID 24032637, 18302287
- WNT7B (Protein Wnt-7b): listed by CellCall (via LIANA), CellPhoneDB (via LIANA), CellTalkDB, ConnectomeDB2025, LRdb, NicheNet v1, NicheNet v2, connectomeDB2020; secreted ligand; predicted; PMID 24032637, 28733458
- WNT2B (Protein Wnt-2b): listed by CellCall (via LIANA), CellPhoneDB (via LIANA), CellTalkDB, ConnectomeDB2025, LRdb, NicheNet v2, connectomeDB2020; secreted ligand; PMID 24032637, 21856951, 31359032
- WNT5B (Protein Wnt-5b): listed by CellCall (via LIANA), CellChatDB (via LIANA), CellChatDB v2, ConnectomeDB2025, LIANA consensus, OmniPath ligrecextra; ncWNT signalling; secreted signaling; KEGG: hsa04310; inferred from the human pair; stimulation; PMID 25605717
- WNT11 (Protein Wnt-11): listed by CellCall (via LIANA), CellChatDB (via LIANA), CellChatDB v2, LIANA consensus, OmniPath ligrecextra; ncWNT signalling; secreted signaling; KEGG: hsa04310; stimulation
- WNT1 (Proto-oncogene Wnt-1): listed by CellCall (via LIANA), ConnectomeDB2025, NicheNet v1, connectomeDB2020; secreted ligand; predicted; PMID 28733458
- WNT6 (Protein Wnt-6): listed by CellCall (via LIANA), CellTalkDB, ConnectomeDB2025, NicheNet v2; PMID 31618077
- WNT8A (Protein Wnt-8a): listed by CellCall (via LIANA), ConnectomeDB2025, NicheNet v2, connectomeDB2020; secreted ligand; PMID 28733458
- WNT9A (Protein Wnt-9a): listed by CellCall (via LIANA), ConnectomeDB2025, NicheNet v2, connectomeDB2020; secreted ligand; PMID 28733458
- WNT9B (Protein Wnt-9b): listed by CellCall (via LIANA), ConnectomeDB2025, NicheNet v2, connectomeDB2020; secreted ligand; PMID 28733458
- WNT3 (Proto-oncogene Wnt-3): listed by ConnectomeDB2025, NicheNet v1, Qiao 2014; predicted; PMID 28733458
- WNT10B (Protein Wnt-10b): listed by ConnectomeDB2025, NicheNet v2; PMID 27458145
- WNT3A (Protein Wnt-3a): listed by ConnectomeDB2025, NicheNet v1; predicted; PMID 25605717, 27458145, 28733458, 30304675
- WNT4 (Protein Wnt-4): listed by ConnectomeDB2025, NicheNet v2; inferred from the human pair; PMID 25605717
- WNT7A (Protein Wnt-7a): listed by ConnectomeDB2025, NicheNet v1; predicted; PMID 27458145, 30304675
- WNT8B (Protein Wnt-8b): listed by ConnectomeDB2025, NicheNet v2; PMID 28733458
- APOB (Apolipoprotein B-100): listed by NicheNet v1; predicted
- AVP (Vasopressin-neurophysin 2-copeptin): listed by NicheNet v1; predicted
- D-Mannose: listed by MetaLinksDB; metabolite binding; score 608
- EGF (Pro-epidermal growth factor): listed by NicheNet v1; predicted
- FSTL1 (Follistatin-related protein 1): listed by ConnectomeDB2025; PMID 35525270
- Guanosine diphosphate: listed by MetaLinksDB; metabolite binding; score 900
- Guanosine triphosphate: listed by MetaLinksDB; metabolite binding; score 900
- L-Fucose: listed by MetaLinksDB; metabolite binding; score 608
- Palmitoleic acid: listed by MetaLinksDB; metabolite binding; score 608
- ROR1 (Inactive tyrosine-protein kinase transmembrane receptor ROR1): listed by OmniPath ligrecextra; stimulation
- ROR2 (Tyrosine-protein kinase transmembrane receptor ROR2): listed by OmniPath ligrecextra; stimulation
- RSPO2 (R-spondin-2): listed by NicheNet v2
- RYK (Inactive tyrosine-protein kinase RYK): listed by OmniPath ligrecextra; stimulation
- Sodium: listed by MetaLinksDB; metabolite binding; score 557
- Sulfate: listed by MetaLinksDB; metabolite binding; score 499
- TF (Serotransferrin): listed by NicheNet v1; predicted
- TSKU (Tsukushi): listed by ConnectomeDB2025; inferred from the human pair; PMID 21856951
- WNT10A (Protein Wnt-10a): listed by NicheNet v2
- WNT16 (Protein Wnt-16): listed by NicheNet v2
- ZNRF3 (E3 ubiquitin-protein ligase ZNRF3): listed by NicheNet v2